Organism: Shewanella baltica (strain OS155 / ATCC BAA-1091)

Member: Bifunctional protein GlmU, gene glmU (Sbal_4364), UniProt A3DAR2, EC 2.7.7.23, 2.3.1.157
  alpha-D-glucosamine 1-phosphate + acetyl-CoA = N-acetyl-alpha-D-glucosamine 1-phosphate + CoA + H(+) [RHEA:13725]
  N-acetyl-alpha-D-glucosamine 1-phosphate + UTP + H(+) = UDP-N-acetyl-alpha-D-glucosamine + diphosphate [RHEA:13509]
  Cofactors: Mg(2+)
  Location: Cytoplasm
  Evidence for the pathway: by sequence model

Pathway: LPS lipid A biosynthesis (bacterial outer membrane biogenesis) in Shewanella baltica (strain OS155 / ATCC BAA-1091).
